SULT1E1
Type: protein
Organism: Homo sapiens
Identifier: P49888
Protein name: Sulfotransferase 1E1

Curated causal relations that act on it:
- TFAP2A (Transcription factor AP-2-alpha) increases the expression of SULT1E1 by transcriptional regulation (indirect).
  Evidence (PMID 17187826; Homo sapiens): Comparative cDNA microarray hybridization identified a set of genes induced by overexpression of AP2alpha and AP2gamma in HMECs. The up-regulation of cellular retinoic acid-binding protein 2 (CRABPII), EST-1, and ECM1 was induced by overexpression of AP2alpha, AP2gamma, or a chimeric AP2 factor in which the activation domain of AP2alpha was replaced by the activation domain of herpesvirus VP16.
- TFAP2C (Transcription factor AP-2 gamma) increases the expression of SULT1E1 by transcriptional regulation (indirect).
  Evidence (PMID 17187826; Homo sapiens, HMEC-1 cell): Comparative cDNA microarray hybridization identified a set of genes induced by overexpression of AP2alpha and AP2gamma in HMECs. The up-regulation of cellular retinoic acid-binding protein 2 (CRABPII), EST-1, and ECM1 was induced by overexpression of AP2alpha, AP2gamma, or a chimeric AP2 factor in which the activation domain of AP2alpha was replaced by the activation domain of herpesvirus VP16.